Relations of Homo sapiens SEC23B in Comparative Toxicogenomics Database, through Pathway Commons
Gene-to-gene relations here were derived automatically, often by joining two papers through a shared chemical. They need not mean that one gene acts on the other.

SEC23B has its expression controlled by FGF2 [PMID 37664457]; INS [PMID 28628672].
SEC23B has its state changed by AQP7 [PMID 11972053, 32406909]; AQP9 [PMID 11972053, 19341753, 32406909]; AS3MT [PMID 28537708, 32406909]; CTSL [PMID 23968587, 32406909]; GSTO1 [PMID 16930657, 32406909]; OGA; PNP [PMID 12928150, 19248796, 32406909]; SLCO1B1 [PMID 16479312, 32406909].
SEC23B is affected by 17beta-hydroxy-5alpha-androstan-3-one [PMID 29581250]; 2,2',4,4'-Tetrabromodiphenyl ether [PMID 31675489]; 2,4,6-tribromophenol [PMID 31675489]; 2,4-dibromophenyl 2,4,6-tribromophenyl ether [PMID 31675489]; 3-isobutyl-1-methyl-7H-xanthine [PMID 28628672]; Arsenic [PMID 25304211]; N(alpha)-methyl-L-tryptophan [PMID 31054353]; Selenium [PMID 19244175]; Zinc deficiency [PMID 22171008]; aflatoxin B1 [PMID 27153756]; arsenite(3-) [PMID 32406909]; atrazine [PMID 22378314]; benzo[a]pyrene [PMID 27901495, 33278487]; bisphenol A [PMID 21786754, 30903817, 31675489, 32145629, 37567409]; bisphenol F [PMID 28628672]; cobalt dichloride [PMID 19376846]; coumestrol [PMID 19167446]; cyclosporin A [PMID 20106945, 21632981, 25562108, 27989131]; decabromodiphenyl ether [PMID 31675489]; dexamethasone [PMID 28628672]; doxorubicin [PMID 29803840]; enzyme inhibitor [PMID 23301498]; gallic acid [PMID 34408198]; indometacin [PMID 28628672]; ivermectin [PMID 32959892].
SEC23B is affected by lead diacetate [PMID 22839698]; methotrexate [PMID 17400583]; methylarsonous acid [PMID 23487506]; nickel atom [PMID 23195993]; nickel sulfate [PMID 22714537]; silicon dioxide [PMID 25895662]; sodium arsenite [PMID 22714537, 30528433]; temozolomide [PMID 31758290]; testosterone enanthate [PMID 17440010]; tunicamycin [PMID 22378314]; valproic acid [PMID 29154799]; zinc protoporphyrin [PMID 22839698].
SEC23B is in a complex with G3BP1.